11-methyleneprostaglandin D2
Rattus norvegicus, Comparative Toxicogenomics Database, MeSH C516972

Effects on cell and tissue processes:
- [Caffeine affects regulation of metabolic process] which results in increased abundance of 11-methyleneprostaglandin D2, in Serum (PMID 31568846)
